Agrin stimulates integrin-FAK-ILK-PAK1 mechanosignalling pathway to antagonize the Hippo pathway and activate YAP/TAZ mediated gene transcription
Linking Extracellular Matrix Agrin to the Hippo Pathway in Liver Cancer and Beyond. Sayan Chakraborty, et al. Cancers (Basel). 2018 Feb;10(2):45. PMC5836077, F4

Possible Homo sapiens genes, matched automatically to the figure's text: ILK, PAK1, RHOA, NF2, MST1, LATS1, LATS2
